# GLIS1 (GLIS family zinc finger 1)

Organism: Homo sapiens
Source: CollecTRI2
Regulator class: DNA-binding transcription factor
Content: signed links from curated resources and from text mining of abstracts (ExTRI2); counts in brackets are statements of an increase or a decrease

Activated targets (7):
- HNF4A (hepatocyte nuclear factor 4 alpha): ExTRI2; PMID 25217618
- NANOG (Nanog homeobox): ExTRI2; PMID 21654807
- ITGA11 (integrin subunit alpha 11): ExTRI2; PMID 38157104
- WNT5A (Wnt family member 5A): SIGNOR (2 up, 0 down); PMID 32047936
- MYC (MYC proto-oncogene, bHLH transcription factor): ExTRI2; PMID 21654807
- CTNNB1 (catenin beta 1): ExTRI2; PMID 25217618
- LIN28A (lin-28 RNA binding posttranscriptional regulator A): ExTRI2; PMID 21654807

Repressed targets (1):
- SGK1 (serum/glucocorticoid regulated kinase 1): ExTRI2; PMID 36787938

Targets with no sign in the literature, given a positive sign by the database's default rules (3):
- PDCD1 (programmed cell death 1): ExTRI2; PMID 36787938
- SFRP2 (secreted frizzled related protein 2): ExTRI2; PMID 35087831
- TBX4 (T-box transcription factor 4): ExTRI2; PMID 35087831
